Category: Malignant neoplasm of salivary gland
Organism: Homo sapiens
Source: DisGeNet, disease

Members (45):
- AQP1, ASPM, BCL11A, CCND1, CDH1, DAPK1, DTL, EFHD1, EN1, ESPL1, FANCA, FAT1, GAS2, GAS6, GINS2, GUCY1A1, HOMER3, IGFBP2, IRX4, ISYNA1, ITGB4, JAG1, KRT15, KRT5, MARCKS, MARK2, MIER2, MLC1, NETO2, PCSK1N, PDZK1, PRKD1, PYGB, RBFOX2, SERPINF1, SLC24A3, SON, SOX11, SOX4, ST3GAL4, STAG3L1, TOP2A, VCAN, WNT5B, ZIM2